DRE2 (SGD:S000001779)
GO-CAM causal activity model. Organism: Saccharomyces cerevisiae S288C.

Annotated activities:
- DRE2 has 2 iron, 2 sulfur cluster binding [direct assay: PMID 27166425]
- DRE2 has 4 iron, 4 sulfur cluster binding [direct assay: PMID 27166425]
- DRE2 has electron transfer activity [mutant phenotype: PMID 20802492]
- DRE2 acts in negative regulation of nitric oxide biosynthetic process [mutant phenotype: PMID 27178802]
- DRE2 acts in negative regulation of hydrogen peroxide-mediated programmed cell death [mutant phenotype: PMID 27178802]
- DRE2 acts in iron-sulfur cluster assembly [mutant phenotype: PMID 18625724]
- DRE2 has protein binding; input TAH18 [physical interaction: PMID 27178802]
Other statements:
- DRE2 (located in cytoplasm) [high throughput direct assay: PMID 14562095]
- DRE2 (located in cytosol) [direct assay: PMID 18625724]
- DRE2 (located in mitochondrial intermembrane space) [direct assay: PMID 18625724]